MNXR130839: papain

Reaction: 2-Aminobenzoyl-SQELQ + SPQQS-3-nitrotyrosine-PPD = 2-Aminobenzoyl-SQELQSPQQS-3-nitrotyrosine-PPD + H2O
Not balanced or not checked.
Compounds:
- 2-Aminobenzoyl-SQELQ (MNXM165844; sabiorkM:27062)
- SPQQS-3-nitrotyrosine-PPD (MNXM169128; sabiorkM:27061)
- 2-Aminobenzoyl-SQELQSPQQS-3-nitrotyrosine-PPD (MNXM165845; sabiorkM:27063)
- H2O (WATER; mnx:WATER), H2O, charge 0, SMILES [H]O[H]
EC numbers: 3.4.22; 3.4.22.2 (papain)

The same reaction in each source database:
- SABIO-RK 11838: H2O + 2-Aminobenzoyl-SQELQSPQQS-3-nitrotyrosine-PPD = SPQQS-3-nitrotyrosine-PPD + 2-Aminobenzoyl-SQELQ
